Gorasp1 (MGI:MGI:1921748)
Organism: Mus musculus
Type: Gene Ontology causal activity model

Annotated activities:
- Gorasp1 acts causally upstream of or within protein N-linked glycosylation [PMID 24795147]
- Gorasp1 has no recorded molecular function [GO_REF:0000015]
- Gorasp1 acts causally upstream of or within Golgi organization [PMID 24795147]
Other statements:
- Gorasp1 (located in Golgi apparatus) [PMID 24367100]
- Gorasp1 (located in cytoplasm) [PMID 22841714]